Reactions and enzymes of one metabolic pathway
- lysine-8-amino-7-oxononanoate transaminase (EC 2.6.1.105) [Bacillus subtilis subsp. subtilis str. 168 bioK]: L-lysine + 8-amino-7-oxononanoate = (S)-2-amino-6-oxohexanoate + 7,8-diaminononanoate
   note: natural substrates
   ids: MetaCyc RXN-14930; BRENDA BR50965
- no enzyme assigned: S-adenosyl-L-methionine + sulfurated [sulfur carrier] + dethiobiotin + reduced [2Fe-2S] ferredoxin + H+ = unsulfurated [sulfur carrier] + 4,5-secobiotin + 5'-deoxyadenosine + L-methionine + oxidized [2Fe-2S] ferredoxin
   note: natural substrates, generic, protein
   ids: MetaCyc RXN-17472
- no enzyme assigned: S-adenosyl-L-methionine + 4,5-secobiotin = biotin + 5'-deoxyadenosine + L-methionine + H+
   note: natural substrates
   ids: MetaCyc RXN-17473
- dethiobiotin synthase (EC 6.3.3.3) [Saccharomyces cerevisiae S288C BIO4; Escherichia coli K-12 bioD1, bioD2; Arabidopsis thaliana BIO3-BIO1; Bacillus subtilis subsp. subtilis str. 168 bioD]: ATP + 7,8-diaminononanoate + CO2 = ADP + phosphate + dethiobiotin
   note: two-step reaction (see R12933+R12934); natural substrates
   ids: KEGG R03182; MetaCyc DETHIOBIOTIN-SYN-RXN; SABIO-RK 3011; BRENDA BR128
Gene names in square brackets are Swiss-Prot proteins with that EC number.

Pathway: biotin biosynthesis from 8-amino-7-oxononanoate II (MetaCyc pathway; reactions matched in BKMS-react)